hygromycin B 4-O-kinase
Rhea reaction RHEA:26064

Enzyme classification: EC 2.7.1.163, hygromycin B 4-O-kinase
Equation: hygromycin B + ATP = 4-O-phosphohygromycin B + ADP + H(+)
Left side:
- hygromycin B [hygromycin B(3+)]: CHEBI:57971; formula C20H40N3O13, charge 3; SMILES C[NH2+][C@H]1C[C@@H]([NH3+])[C@H](O)[C@@H](O[C@@H]2O[C@H](CO)[C@H](O)[C@@H]3O[C@]4(O[C@H]23)O[C@H](C([NH3+])CO)[C@H](O)[C@H](O)[C@H]4O)[C@@H]1O
- ATP [ATP(4−)]: CHEBI:30616; formula C10H12N5O13P3, charge -4; SMILES Nc1ncnc2c1ncn2[C@@H]1O[C@H](COP(=O)([O-])OP(=O)([O-])OP(=O)([O-])[O-])[C@@H](O)[C@H]1O
Right side:
- 4-O-phosphohygromycin B [4-O-phosphohygromycin B(1+)]: CHEBI:59917; formula C20H39N3O16P, charge 1; SMILES C[NH2+][C@H]1C[C@@H]([NH3+])[C@H](O)[C@@H](O[C@@H]2O[C@H](CO)[C@H](O)[C@@H]3O[C@]4(O[C@H]23)O[C@H](C([NH3+])CO)[C@H](O)[C@H](O)[C@H]4O)[C@@H]1OP(=O)([O-])[O-]
- ADP [ADP(3−)]: CHEBI:456216; formula C10H12N5O10P2, charge -3; SMILES Nc1ncnc2c1ncn2[C@@H]1O[C@H](COP(=O)([O-])OP(=O)([O-])[O-])[C@@H](O)[C@H]1O
- H(+) [hydron]: CHEBI:15378; formula H, charge 1; SMILES [H+]
Reaction SMILES (left to right): C[NH2+][C@H]1C[C@@H]([NH3+])[C@H](O)[C@@H](O[C@@H]2O[C@H](CO)[C@H](O)[C@@H]3O[C@]4(O[C@H]23)O[C@H](C([NH3+])CO)[C@H](O)[C@H](O)[C@H]4O)[C@@H]1O.NC1=NC=NC2=C1N=CN2[C@@H]1O[C@H](COP(=O)([O-])OP(=O)([O-])OP(=O)([O-])[O-])[C@@H](O)[C@H]1O>>C[NH2+][C@H]1C[C@@H]([NH3+])[C@H](O)[C@@H](O[C@@H]2O[C@H](CO)[C@H](O)[C@@H]3O[C@]4(O[C@H]23)O[C@H](C([NH3+])CO)[C@H](O)[C@H](O)[C@H]4O)[C@@H]1OP(=O)([O-])[O-].NC1=NC=NC2=C1N=CN2[C@@H]1O[C@H](COP(=O)([O-])OP(=O)([O-])[O-])[C@@H](O)[C@H]1O.[H+]
Status: approved, chemically balanced.
Cross-references: KEGG R09729; MetaCyc RXN-10030

Enzymes curated in Swiss-Prot (1 proteins, 1 organisms):
- Escherichia coli: hph, Hygromycin-B 4-O-kinase (P00557; experimental; PMID:6318654)

Literature: PMID:6318654
